Organism: Homo sapiens
Assembly: Heterotrimer

Components:
1. IL7 processed chain (Interleukin-7, UniProt P13232-PRO_0000015623), 1 copy
2. IL7R (Interleukin-7 receptor subunit alpha, UniProt P16871-4), 1 copy
3. IL2RG (Cytokine receptor common subunit gamma, UniProt P31785), 1 copy

Disease: Causative of B-cell childhood acute lymphoblastic leukemia [B-ALL, MONDO:0000872). Type 2 mutations are exclusive to B-ALL, and affect exon 5 with a to Ser185Cys substitution.
PDB structures: 3DI2, 3DI3
Evidence: biological system reconstruction evidence based on inference from background scientific knowledge used in manual assertion (ECO:0005547)
References: PMID 9843216, PMID 17259970, PMID 19141282, PMID 36142322, PMID 23610432, PMID 31745336, PMID 33728276, PMID 34925323

Complex: Interleukin-7 sIL7RA-IL2RG receptor-ligand potentiating complex
Complex Portal accession: CPX-493
Also called: IL7-CD127-CD132 complex; IL7-receptor complex; IL7-IL7RA-gammaC complex; IL7-IL7RA-IL-2RG complex

Complex formed on the binding of extracellular interleukin-7 (IL7) to its receptor composed of a soluble form of IL7R (sIL7R) and the shared IL2RG. IL7 is expressed in lymphoid as well as in non-lymphoid sites, and is a key regulator of immune homeostasis. IL7 is critical for B cell development, and tonic IL7 signalling is essential for the proliferation and survival of memory and naive T cells, as well as T cell development in the thymus. A potent immunomodulator of tumours, it has both the ability to eradicate tumours but also exert strong pro-tumour effects. There are two major isoforms of IL7R, the membrane-bound IL7R (mIL-7R, p16871-1, CPX-9102) and an alternatively spliced sIL7R lacking the transmembrane region encoding exon 6 (p16871-4). sIL7R circulates at a high molar excess compared with IL7 in healthy humans and binds IL7 with moderate affinity to diminish the availability of free IL7. The competition diminishes STAT5 phosphorylation and therefore excessive signalling but increases overall bioavailability of the limited resource IL7. IL7 signalling contributes to autoimmunity and has been implicated as a cofactor in multiple sclerosis, autoimmune colitis autoimmune diabetes and lupus. Individuals with a predisposing IL7R genotype have increased rates of IL7R mRNA splicing resulting in elevated levels of sIL7R and are thought to be at increased risk of autoimmune disorders.

Properties: The conserved Box1 motif in the membrane proximal region of IL7R which mediates the recruitment of JAK1 is not present in this complex.

Gene Ontology: interleukin-7 receptor activity (GO:0004917); interleukin-7 receptor complex (GO:1905540); leukocyte homeostasis (GO:0001776); negative regulation of Fas signaling pathway (GO:1902045); negative regulation of tyrosine phosphorylation of STAT protein (GO:0042532)